octopamine receptor
KEGG ortholog K04165
Symbol: Oamb

Functional classification:
  KEGG Orthology (KO) > Brite Hierarchies > Protein families: signaling and cellular processes > G protein-coupled receptors
  G protein-coupled receptors > Rhodopsin family > Biogenic amine > Octopamine and tryamine

Genes in model organisms:
  Drosophila melanogaster (fruit fly): Oamb
  Caenorhabditis elegans (nematode): ser-3

Cross-references:
  GO: 0004989

References:
  Han KA et al. A novel octopamine receptor with preferential expression in Drosophila mushroom bodies. J Neurosci 18:3650-8 (1998) PMID:9570796
